Reaction: triethanolamine diethanolamine-lyase (acetaldehyde-forming)
KEGG reaction R05382

Equation
Triethanolamine <=> Diethanolamine + Acetaldehyde

Compounds
* Acetaldehyde (C00084, C2H4O)
* Triethanolamine (C06771, C6H15NO3)
* Diethanolamine (C06772, C4H11NO2)

Substrate-product pairs
* Acetaldehyde / Triethanolamine (RC01348)
* Triethanolamine / Diethanolamine (RC01349)

Pathways
* Glycerophospholipid metabolism (map00564)

Enzymes
* (EC 4.3.3.-)
